Lisinopril Drug Metabolism Action Pathway (SMP0143166, PW144834)

Organism: Homo sapiens
Category: Metabolite Pathway / Drug Action

Compounds and other labels in the diagram:
Lisinopril